Curated chemical-gene interactions, Comparative Toxicogenomics Database
Organism: Mus musculus

The compound results in decreased activity of protein:
- Trpv6 (PMID 30170189)

Interactions in context:
- the compound inhibits the reaction [lipopolysaccharide, Escherichia coli O111 B4 results in increased expression of CNR1 mRNA] (PMID 27498155)
- the compound inhibits the reaction [[PITX3 protein mutant form affects the susceptibility to Levodopa] which results in increased expression of FOSB protein] (PMID 32387338)
- the compound inhibits the reaction [lipopolysaccharide, Escherichia coli O111 B4 results in increased expression of IL1B protein] (PMID 27498155)
- the compound inhibits the reaction [lipopolysaccharide, Escherichia coli O111 B4 results in increased expression of NOS2 protein] (PMID 27498155)
- the compound inhibits the reaction [lipopolysaccharide, Escherichia coli O111 B4 results in increased expression of PTGS2 protein] (PMID 27498155)

Effects on cell and tissue processes:
- SR 144528 inhibits the reaction [the compound inhibits the reaction [lipopolysaccharide, Escherichia coli O111 B4 results in increased positive regulation of nitric oxide biosynthetic process]], in Macrophages, Peritoneal (PMID 27498155)
- the compound inhibits the reaction [lipopolysaccharide, Escherichia coli O111 B4 results in increased positive regulation of nitric oxide biosynthetic process], in Macrophages, Peritoneal (PMID 27498155)

Compound: tetrahydrocannabivarin 9 (MeSH C003403)
